Cerebellar neuronal differentiation. Decreased
Key event 2229, AOP-Wiki

Level of organisation: Organ

Part of:
- Retinoic acid receptor agonism during cerebellar development leading to impaired locomotor function (AOP 532, as key event)